Esophageal Neoplasms
Organism: Homo sapiens
Source: DisGeNet, disease

Members (71):
1. ABCB1, ABL1, ACTB, ADH1B, ADH7, AKAP13, ALDH2, ALOX15, AQP3, BAX, BBC3, BCL2, BCL2A1, BHLHE40, CASP8, CCND1, CDH13, CDKN2A, CRYAB, CSF3, CXCL2, CYP19A1, CYP26A1, DCC, DELEC1, DLEC1, EGFR, ENO1, ERBB2, GAPDH, GHRL, GNG7, KDR, LGALS3, LZTS1, MAP3K3, MARCHF8, MET, MLH3, MMP14, MT1G, NOS2, NOS3, NR1I2, PHB1, PRDX2, PTGS1, PTGS2, RNF6, RPRM
2. RUNX3, SERPINB3, SFN, SLC30A7, SMYD2, SNAI2, SOD2, SOX2, SST, TGFBR2, TGM2, TNFRSF10A, TP53, TPM1, TPM4, TUFM, UCHL1, WIF1, WWOX, XIAP, XRCC3